# cobalt-precorrin 5A hydrolase
KEGG ortholog K02189
Symbol: cbiG
EC: 3.7.1.12

Reactions catalysed
- Cobalt-precorrin 5A + H2O <=> Cobalt-precorrin 5B + Acetaldehyde (R07772)

Pathways
- Porphyrin metabolism (map00860)
- Metabolic pathways (map01100)
- Biosynthesis of cofactors (map01240)

Modules
- Cobalamin biosynthesis, anaerobic, uroporphyrinogen III => sirohydrochlorin => cobyrinate a,c-diamide (M00924)

Functional classification
- Enzymes > 3. Hydrolases > 3.7  Acting on carbon-carbon bonds > 3.7.1  In ketonic substances > 3.7.1.12  cobalt-precorrin 5A hydrolase

Genes in model organisms
- Pseudomonas aeruginosa PAO1: PA2947

Cross-references
- COG: COG2073
- GO: 0043779

References
- Roth JR et al. Characterization of the cobalamin (vitamin B12) biosynthetic genes of Salmonella typhimurium. J Bacteriol 175:3303-16 (1993) PMID:8501034
- Kajiwara Y et al. Genetically engineered synthesis and structural characterization of cobalt-precorrin 5A and -5B, two new intermediates on the anaerobic pathway to vitamin B12: definition of the roles of the CbiF and CbiG enzymes. J Am Chem Soc 128:9971-8 (2006) doi:10.1021/ja062940a
